L-isoaspartyl methyltransferase activity enabled by pcmt and pcmtl (D.rerio)
Organism: Danio rerio
Type: Gene Ontology causal activity model

Activities:
1. protein-L-isoaspartate (D-aspartate) O-methyltransferase activity, enabled by pcmt1 [PMID 33552132]

2. protein-L-isoaspartate (D-aspartate) O-methyltransferase activity, enabled by pcmtl [PMID 33552132]

Gene products: pcmt1, pcmtl